Propoxycarbazone-sodium: biotransformation pathway (enviPath, EAWAG-SOIL)

Under aerobic conditions, propoxycarbazone-sodium was moderately slow degraded, with a half-life between 10 and 220 days. The mineralisation was depending on the soil, but often to a large amount. Eight metabolites were formed of which 4-hydroxy saccharin, saccharin and MKH 651 sulfonamide methyl ester were accounted as major metabolites. MKH 651 sufonamide methyl ester degraded quite fast with a half-life between 5 and 35 days. One of the resulting metabolite was saccharin, which degraded as well quite fast with a half-life up to 40 days. The product 4-hydroxy saccharin degraded slower, with a half-life between 30 and 500 days. Despite the major metabolites, there were several other metabolite formed: MKH 6561 Carboxylic acid, N-methyl propoxy triazolinone, N-methyl propoxy triazolinone amidem, MKH 6561 Sulfonamide Acid and MKH 6561-4-methoxy saccharin (M11). While MKH 6561-4-methoxy saccharin degraded quit quickly, N-methyl propoxy triazolinone amide and N-methyl propoxy triazolinone were slowly degrading.